Histamine H3 Antagonists
Mus musculus, Comparative Toxicogenomics Database, MeSH D054828

Interactions in context:
- alpha-methylhistamine inhibits the reaction [Histamine H3 Antagonists inhibits the reaction [Valproic Acid results in increased expression of IL1B protein]] (PMID 31369746)
- Histamine H3 Antagonists inhibits the reaction [Valproic Acid results in increased expression of IL1B protein] (PMID 31369746)
- alpha-methylhistamine inhibits the reaction [Histamine H3 Antagonists inhibits the reaction [Valproic Acid results in increased expression of IL6 protein]] (PMID 31369746)
- Histamine H3 Antagonists inhibits the reaction [Valproic Acid results in increased expression of IL6 protein] (PMID 31369746)
- alpha-methylhistamine inhibits the reaction [Histamine H3 Antagonists inhibits the reaction [Valproic Acid results in increased expression of NOS2 protein]] (PMID 31369746)
- Histamine H3 Antagonists inhibits the reaction [Valproic Acid results in increased expression of NOS2 protein] (PMID 31369746)
- alpha-methylhistamine inhibits the reaction [Histamine H3 Antagonists inhibits the reaction [Valproic Acid results in increased expression of PTGS2 protein]] (PMID 31369746)
- Histamine H3 Antagonists inhibits the reaction [Valproic Acid results in increased expression of PTGS2 protein] (PMID 31369746)
- alpha-methylhistamine inhibits the reaction [Histamine H3 Antagonists inhibits the reaction [Valproic Acid results in increased expression of RELA protein]] (PMID 31369746)
- Histamine H3 Antagonists inhibits the reaction [Valproic Acid results in increased expression of RELA protein] (PMID 31369746)
- alpha-methylhistamine inhibits the reaction [Histamine H3 Antagonists inhibits the reaction [Valproic Acid results in increased expression of TNF protein]] (PMID 31369746)
- Histamine H3 Antagonists inhibits the reaction [Valproic Acid results in increased expression of TNF protein] (PMID 31369746)

Effects on cell and tissue processes:
- alpha-methylhistamine inhibits the reaction [Histamine H3 Antagonists inhibits the reaction [Valproic Acid results in increased positive regulation of behavioral fear response]] (PMID 31369746)
- Histamine H3 Antagonists inhibits the reaction [Valproic Acid results in increased positive regulation of behavioral fear response] (PMID 31369746)
- alpha-methylhistamine inhibits the reaction [Histamine H3 Antagonists inhibits the reaction [Valproic Acid results in increased positive regulation of microglial cell activation]], in Cerebellum (PMID 31369746)
- Histamine H3 Antagonists inhibits the reaction [Valproic Acid results in increased positive regulation of microglial cell activation], in Cerebellum (PMID 31369746)
